st14a (ZFIN:ZDB-GENE-030131-6496)
GO-CAM causal activity model. Organism: Danio rerio.

Annotated activities:
- st14a acts causally upstream of or within epidermis development [PMID 17881499]